TDA9 (SGD:S000004546)
Organism: Saccharomyces cerevisiae S288C
Type: Gene Ontology causal activity model

Annotated activities:
- TDA9 acts in acetate biosynthetic process [PMID 23240040]
- TDA9 has sequence-specific DNA binding [PMID 16785442]
- TDA9 has zinc ion binding [PMID 30358795]
Other statements:
- TDA9 (located in nucleus) [PMID 26928762]